Curated chemical-gene interactions, Comparative Toxicogenomics Database (part 18 of 19)
Organism: Rattus norvegicus

- [[the compound Chloride results in increased abundance of the compound] which results in increased expression of PTGS2 protein] which results in increased positive regulation of prostaglandin secretion, in Brain, Neuroglia, Cell Line, Tumor (PMID 30794693)
- [the compound Chloride results in increased abundance of the compound] which results in increased positive regulation of prostaglandin secretion, in Brain, Neuroglia, Cell Line, Tumor (PMID 30794693)
- N-(2-cyclohexyloxy-4-nitrophenyl)methanesulfonamide inhibits the reaction [[the compound Chloride results in increased abundance of the compound] which results in increased positive regulation of prostaglandin secretion], in Brain, Neuroglia, Cell Line, Tumor (PMID 30794693)
- brusatol inhibits the reaction [zingerone inhibits the reaction [[the compound Chloride results in increased abundance of the compound] which results in increased positive regulation of reactive oxygen species biosynthetic process]], in Brain, Hippocampus (PMID 38595292)
- [the compound Chloride results in increased abundance of the compound] which results in increased positive regulation of reactive oxygen species biosynthetic process, in Brain, Hippocampus (PMID 38595292)
- the compound results in increased positive regulation of reactive oxygen species biosynthetic process, in Brain (PMID 37403423)
- Mirtazapine inhibits the reaction [the compound results in increased positive regulation of reactive oxygen species biosynthetic process], in Brain (PMID 37403423)
- zingerone inhibits the reaction [[the compound Chloride results in increased abundance of the compound] which results in increased positive regulation of reactive oxygen species biosynthetic process], in Brain, Hippocampus (PMID 38595292)
- [the compound Chloride results in increased abundance of the compound] which affects progesterone metabolic process, in Granulosa Cells (PMID 32497815)
- [[the compound Chloride results in increased abundance of the compound] which affects progesterone metabolic process] which results in decreased abundance of Progesterone, in Granulosa Cells (PMID 32497815)
- [the compound Chloride results in increased abundance of the compound] which affects progesterone secretion, in Serum (PMID 31654709)
- [the compound Chloride results in increased abundance of the compound] which results in decreased progesterone secretion, in Serum (PMID 35121256)
- [the compound Chloride results in increased abundance of the compound] which results in decreased progesterone secretion, in Leydig Cells, Cell Line, Tumor (PMID 35121256)
- CORO1A protein affects the reaction [[the compound Chloride results in increased abundance of the compound] which results in decreased progesterone secretion], in Leydig Cells, Cell Line, Tumor (PMID 35121256)
- the compound affects prostaglandin metabolic process, in Brain (PMID 35316447)
- [the compound affects prostaglandin metabolic process] which results in increased abundance of Dinoprostone, in Brain (PMID 35316447)
- carvacrol inhibits the reaction [[the compound affects prostaglandin metabolic process] which results in increased abundance of Dinoprostone], in Brain (PMID 35316447)
- [the compound Chloride results in increased abundance of the compound] which results in increased protein-glutamine gamma-glutamyltransferase activity, in Serum (PMID 36718047)
- dendropanoxide inhibits the reaction [[the compound Chloride results in increased abundance of the compound] which results in increased protein-glutamine gamma-glutamyltransferase activity], in Serum (PMID 36718047)
- Silymarin inhibits the reaction [[the compound Chloride results in increased abundance of the compound] which results in increased protein-glutamine gamma-glutamyltransferase activity], in Serum (PMID 36718047)
- bergenin inhibits the reaction [[the compound affects protein import into nucleus] which results in increased import of RELA protein], in Kidney (PMID 37949422)
- the compound affects protein import into nucleus, in Kidney (PMID 37949422)
- [the compound affects protein import into nucleus] which results in increased import of RELA protein, in Kidney (PMID 37949422)
- [the compound co-treated with bergenin] affects protein import into nucleus, in Kidney (PMID 37949422)
- [[the compound co-treated with bergenin] affects protein import into nucleus] which results in increased import of NFE2L2 protein, in Kidney (PMID 37949422)
- brusatol inhibits the reaction [[the compound Chloride results in increased abundance of the compound] which results in increased protein lipidation], in Kidney Cortex (PMID 34695510)
- [the compound Chloride results in increased abundance of the compound] which results in increased protein lipidation, in Kidney, Epithelial Cells, Cell Line (PMID 34695510)
- [the compound Chloride results in increased abundance of the compound] which results in increased protein lipidation, in Kidney Cortex (PMID 34695510)
- the compound results in increased protein lipidation, in Skull, Osteoblasts, Cells, Cultured (PMID 32693121)
- MAP3K7 protein affects the reaction [the compound results in increased protein lipidation], in Skull, Osteoblasts, Cells, Cultured (PMID 32693121)
- NFE2L2 protein affects the reaction [[the compound Chloride results in increased abundance of the compound] which results in increased protein lipidation], in Kidney, Epithelial Cells, Cell Line (PMID 34695510)
- the compound inhibits the reaction [MIR155 affects protein lipidation involved in autophagosome assembly], in Liver, Cell Line, Transformed (PMID 34673407)
- the compound results in increased protein lipidation involved in autophagosome assembly, in Liver (PMID 34673407)
- the compound results in increased protein lipidation involved in autophagosome assembly, in Liver, Cell Line, Transformed (PMID 34673407)
- the compound results in increased protein lipidation involved in autophagosome assembly, in Cerebral Cortex, Neurons, Cells, Cultured (PMID 26582496)
- Nocodazole inhibits the reaction [the compound results in increased protein lipidation involved in autophagosome assembly], in Cerebral Cortex, Neurons, Cells, Cultured (PMID 26582496)
- Paclitaxel promotes the reaction [the compound results in increased protein lipidation involved in autophagosome assembly], in Cerebral Cortex, Neurons, Cells, Cultured (PMID 26582496)
- the compound results in increased protein modification process, in Heart (PMID 21787725)
- [the compound Chloride results in increased abundance of the compound] which results in increased protein oxidation, in Kidney (PMID 35384154)
- [the compound Chloride results in increased abundance of the compound] which results in increased protein oxidation, in Erythrocytes, Membranes (PMID 26089033)
- the compound results in increased protein oxidation, in Heart (PMID 22995158)
- galangin inhibits the reaction [[the compound Chloride results in increased abundance of the compound] which results in increased protein oxidation], in Kidney (PMID 35384154)
- Grape Seed Proanthocyanidins inhibits the reaction [[the compound Chloride results in increased abundance of the compound] which results in increased protein oxidation], in Erythrocytes, Membranes (PMID 26089033)
- Plant Preparations inhibits the reaction [the compound results in increased protein oxidation], in Heart (PMID 22995158)
- [the compound Chloride results in increased abundance of the compound] which results in decreased P-type calcium transporter activity, in Erythrocytes, Membranes (PMID 26089033)
- Grape Seed Proanthocyanidins inhibits the reaction [[the compound Chloride results in increased abundance of the compound] which results in decreased P-type calcium transporter activity], in Erythrocytes, Membranes (PMID 26089033)
- [the compound Chloride results in increased abundance of the compound] which results in decreased P-type magnesium transporter activity, in Erythrocytes, Membranes (PMID 26089033)
- Grape Seed Proanthocyanidins inhibits the reaction [[the compound Chloride results in increased abundance of the compound] which results in decreased P-type magnesium transporter activity], in Erythrocytes, Membranes (PMID 26089033)
- [the compound Chloride results in increased abundance of the compound] which results in decreased P-type sodium:potassium-exchanging transporter activity, in Erythrocytes, Membranes (PMID 26089033)
- Grape Seed Proanthocyanidins inhibits the reaction [[the compound Chloride results in increased abundance of the compound] which results in decreased P-type sodium:potassium-exchanging transporter activity], in Erythrocytes, Membranes (PMID 26089033)
- [cadmium acetate results in increased abundance of the compound] which affects pyruvate metabolic process, in Testis (PMID 33404196)
- [[cadmium acetate results in increased abundance of the compound] which affects pyruvate metabolic process] which results in decreased abundance of Pyruvic Acid, in Testis (PMID 33404196)
- puerarin inhibits the reaction [[[cadmium acetate results in increased abundance of the compound] which affects pyruvate metabolic process] which results in decreased abundance of Pyruvic Acid], in Testis (PMID 33404196)
- [the compound Chloride results in increased abundance of the compound] which affects reactive nitrogen species metabolic process, in Liver (PMID 31639282)
- [the compound Chloride results in increased abundance of the compound] which affects reactive nitrogen species metabolic process, in Kidney (PMID 31639282)
- [[the compound Chloride results in increased abundance of the compound] which affects reactive nitrogen species metabolic process] which results in increased abundance of Reactive Nitrogen Species, in Liver (PMID 31639282)
- [[the compound Chloride results in increased abundance of the compound] which affects reactive nitrogen species metabolic process] which results in increased abundance of Reactive Nitrogen Species, in Kidney (PMID 31639282)
- Fatty Acids, Omega-3 inhibits the reaction [[[[nickel chloride results in increased abundance of Nickel] co-treated with [the compound Chloride results in increased abundance of the compound]] affects reactive nitrogen species metabolic process] which results in increased abundance of Reactive Nitrogen Species], in Liver (PMID 31639282)
- Fatty Acids, Omega-3 inhibits the reaction [[[[nickel chloride results in increased abundance of Nickel] co-treated with [the compound Chloride results in increased abundance of the compound]] affects reactive nitrogen species metabolic process] which results in increased abundance of Reactive Nitrogen Species], in Kidney (PMID 31639282)
- [[nickel chloride results in increased abundance of Nickel] co-treated with [the compound Chloride results in increased abundance of the compound]] affects reactive nitrogen species metabolic process, in Liver (PMID 31639282)
- [[nickel chloride results in increased abundance of Nickel] co-treated with [the compound Chloride results in increased abundance of the compound]] affects reactive nitrogen species metabolic process, in Kidney (PMID 31639282)
- [[[nickel chloride results in increased abundance of Nickel] co-treated with [the compound Chloride results in increased abundance of the compound]] affects reactive nitrogen species metabolic process] which results in increased abundance of Reactive Nitrogen Species, in Liver (PMID 31639282)
- [[[nickel chloride results in increased abundance of Nickel] co-treated with [the compound Chloride results in increased abundance of the compound]] affects reactive nitrogen species metabolic process] which results in increased abundance of Reactive Nitrogen Species, in Kidney (PMID 31639282)
- 4-phenylbutyric acid inhibits the reaction [[[the compound Chloride results in increased abundance of the compound] which results in increased reactive oxygen species metabolic process] which results in increased abundance of Reactive Oxygen Species], in Liver, Cell Line, Transformed, Intracellular Space (PMID 38001299)
- Acetylcysteine inhibits the reaction [[[the compound Chloride results in increased abundance of the compound] which affects reactive oxygen species metabolic process] which results in increased abundance of Reactive Oxygen Species], in PC12 Cells (PMID 34767868)
- Acetylcysteine inhibits the reaction [the compound results in increased reactive oxygen species metabolic process], in Liver, Fibroblasts, Cell Line (PMID 23577223)
- Ascorbic Acid inhibits the reaction [the compound results in increased reactive oxygen species metabolic process], in Testis (PMID 15055539)
- the compound affects reactive oxygen species metabolic process, in Kidney (PMID 37342552)
- [the compound affects reactive oxygen species metabolic process] which results in increased abundance of Reactive Oxygen Species, in Kidney (PMID 37342552)
- [the compound Chloride results in increased abundance of the compound] which affects reactive oxygen species metabolic process, in Fetus, Skull, Osteoblasts, Cells, Cultured (PMID 33031904)
- [the compound Chloride results in increased abundance of the compound] which affects reactive oxygen species metabolic process, in Kidney, Epithelial Cells, Cell Line, Intracellular Space (PMID 34695510)
- [the compound Chloride results in increased abundance of the compound] which affects reactive oxygen species metabolic process, in PC12 Cells (PMID 34558789, 34767868)
- [the compound Chloride results in increased abundance of the compound] which affects reactive oxygen species metabolic process, in Basal Nucleus of Meynert (PMID 36868496)
- [[the compound Chloride results in increased abundance of the compound] which affects reactive oxygen species metabolic process] which results in increased abundance of Hydrogen Peroxide, in Basal Nucleus of Meynert (PMID 36868496)
- [[the compound Chloride results in increased abundance of the compound] which affects reactive oxygen species metabolic process] which results in increased abundance of Reactive Oxygen Species, in Fetus, Skull, Osteoblasts, Cells, Cultured (PMID 33031904)
- [[the compound Chloride results in increased abundance of the compound] which affects reactive oxygen species metabolic process] which results in increased abundance of Reactive Oxygen Species, in Kidney, Epithelial Cells, Cell Line, Intracellular Space (PMID 34695510)
- [[the compound Chloride results in increased abundance of the compound] which affects reactive oxygen species metabolic process] which results in increased abundance of Reactive Oxygen Species, in PC12 Cells (PMID 34558789, 34767868)
- [[the compound Chloride results in increased abundance of the compound] which affects reactive oxygen species metabolic process] which results in increased secretion of Reactive Oxygen Species, in PC12 Cells (PMID 34558789)
- [the compound Chloride results in increased abundance of the compound] which results in increased reactive oxygen species metabolic process, in Liver, Cell Line, Transformed (PMID 38001299)
- [the compound Chloride results in increased abundance of the compound] which results in increased reactive oxygen species metabolic process, in Testis (PMID 38841432)
- [the compound Chloride results in increased abundance of the compound] which results in increased reactive oxygen species metabolic process, in Ovary (PMID 33280922)
- [the compound Chloride results in increased abundance of the compound] which results in increased reactive oxygen species metabolic process, in Uterus (PMID 33280922)
- [[the compound Chloride results in increased abundance of the compound] which results in increased reactive oxygen species metabolic process] which results in increased abundance of Reactive Oxygen Species, in Liver, Cell Line, Transformed, Intracellular Space (PMID 38001299)
- [[the compound Chloride results in increased abundance of the compound] which results in increased reactive oxygen species metabolic process] which results in increased abundance of Reactive Oxygen Species, in Testis (PMID 38841432)
- [[the compound Chloride results in increased abundance of the compound] which results in increased reactive oxygen species metabolic process] which results in increased abundance of Reactive Oxygen Species, in Ovary (PMID 33280922)
- [[the compound Chloride results in increased abundance of the compound] which results in increased reactive oxygen species metabolic process] which results in increased abundance of Reactive Oxygen Species, in Uterus (PMID 33280922)
- the compound promotes the reaction [[Palmitic Acid results in increased reactive oxygen species metabolic process] which results in increased abundance of Reactive Oxygen Species], in Liver, Cell Line, Transformed, Mitochondria (PMID 39142430)
- the compound results in increased reactive oxygen species metabolic process, in Cerebral Cortex, Neurons, Cells, Cultured (PMID 23741317)
- the compound results in increased reactive oxygen species metabolic process, in Testis (PMID 15055539, 33372294)
- the compound results in increased reactive oxygen species metabolic process, in Cerebral Cortex (PMID 24952260)
- the compound results in increased reactive oxygen species metabolic process, in Hippocampus (PMID 24952260)
- the compound results in increased reactive oxygen species metabolic process, in Hypothalamus (PMID 24952260)
- the compound results in increased reactive oxygen species metabolic process, in Liver, Fibroblasts, Cell Line (PMID 23577223)
- the compound results in increased reactive oxygen species metabolic process, in Kidney, Cell Line, Transformed (PMID 39025289)
- the compound results in increased reactive oxygen species metabolic process, in Kidney (PMID 38255838)
- the compound results in increased reactive oxygen species metabolic process, in Kidney Tubules, Proximal, Cells, Cultured, Intracellular Space (PMID 38255838)
- [the compound results in increased reactive oxygen species metabolic process] which results in increased abundance of Reactive Oxygen Species, in Kidney, Cell Line, Transformed (PMID 39025289)
- [the compound results in increased reactive oxygen species metabolic process] which results in increased abundance of Reactive Oxygen Species, in Kidney (PMID 38255838)
- [the compound results in increased reactive oxygen species metabolic process] which results in increased abundance of Reactive Oxygen Species, in Testis (PMID 33372294)
- [the compound results in increased reactive oxygen species metabolic process] which results in increased abundance of Reactive Oxygen Species, in Kidney Tubules, Proximal, Cells, Cultured, Intracellular Space (PMID 38255838)
- Caffeine inhibits the reaction [[the compound results in increased reactive oxygen species metabolic process] which results in increased abundance of Reactive Oxygen Species], in Testis (PMID 33372294)
- Curcumin inhibits the reaction [[[the compound Chloride results in increased abundance of the compound] which results in increased reactive oxygen species metabolic process] which results in increased abundance of Reactive Oxygen Species], in Testis (PMID 38841432)
- FUNDC1 protein inhibits the reaction [the compound promotes the reaction [[Palmitic Acid results in increased reactive oxygen species metabolic process] which results in increased abundance of Reactive Oxygen Species]], in Liver, Cell Line, Transformed, Mitochondria (PMID 39142430)
- gamma-glutamylcysteine inhibits the reaction [[[the compound Chloride results in increased abundance of the compound] which affects reactive oxygen species metabolic process] which results in increased abundance of Reactive Oxygen Species], in PC12 Cells (PMID 34767868)
- isoquercitrin inhibits the reaction [[[the compound Chloride results in increased abundance of the compound] which results in increased reactive oxygen species metabolic process] which results in increased abundance of Reactive Oxygen Species], in Liver, Cell Line, Transformed, Intracellular Space (PMID 38001299)
- MIR34A mRNA affects the reaction [[[the compound Chloride results in increased abundance of the compound] which affects reactive oxygen species metabolic process] which results in increased secretion of Reactive Oxygen Species], in PC12 Cells (PMID 34558789)
- MitoTEMPO inhibits the reaction [the compound promotes the reaction [[Palmitic Acid results in increased reactive oxygen species metabolic process] which results in increased abundance of Reactive Oxygen Species]], in Liver, Cell Line, Transformed, Mitochondria (PMID 39142430)
- MitoTEMPO inhibits the reaction [[the compound results in increased reactive oxygen species metabolic process] which results in increased abundance of Reactive Oxygen Species], in Kidney, Cell Line, Transformed (PMID 39025289)
- NFE2L2 protein affects the reaction [[[the compound Chloride results in increased abundance of the compound] which affects reactive oxygen species metabolic process] which results in increased abundance of Reactive Oxygen Species], in Kidney, Epithelial Cells, Cell Line, Intracellular Space (PMID 34695510)
- pinostrobin inhibits the reaction [[the compound affects reactive oxygen species metabolic process] which results in increased abundance of Reactive Oxygen Species], in Kidney (PMID 37342552)
- Quercetin inhibits the reaction [the compound results in increased reactive oxygen species metabolic process], in Cerebral Cortex (PMID 24952260)
- Quercetin inhibits the reaction [the compound results in increased reactive oxygen species metabolic process], in Hippocampus (PMID 24952260)
- Quercetin inhibits the reaction [the compound results in increased reactive oxygen species metabolic process], in Hypothalamus (PMID 24952260)
- [Selenium co-treated with retinol acetate co-treated with Ascorbic Acid co-treated with alpha-Tocopherol] inhibits the reaction [[the compound results in increased reactive oxygen species metabolic process] which results in increased abundance of Reactive Oxygen Species], in Testis (PMID 33372294)
- Triiodothyronine inhibits the reaction [[[the compound Chloride results in increased abundance of the compound] which affects reactive oxygen species metabolic process] which results in increased abundance of Hydrogen Peroxide], in Basal Nucleus of Meynert (PMID 36868496)
- Vitamin E inhibits the reaction [the compound results in increased reactive oxygen species metabolic process], in Testis (PMID 15055539)
- zinc protoporphyrin inhibits the reaction [[the compound results in increased reactive oxygen species metabolic process] which results in increased abundance of Reactive Oxygen Species], in Kidney, Cell Line, Transformed (PMID 39025289)
- [Arsenic co-treated with the compound co-treated with Lead] results in decreased regulation of blood-brain barrier permeability, in Blood-Brain Barrier (PMID 20829427)
- [the compound Chloride results in increased abundance of the compound] which affects regulation of cell size, in Testis, Leydig Cells (PMID 35121256)
- the compound affects regulation of glomerular filtration, in Kidney (PMID 37949422)
- [the compound Chloride results in increased abundance of the compound] which affects regulation of lysosomal membrane permeability, in Kidney, Epithelial Cells, Cell Line, Lysosomes (PMID 34695510)
- NFE2L2 protein affects the reaction [[the compound Chloride results in increased abundance of the compound] which affects regulation of lysosomal membrane permeability], in Kidney, Epithelial Cells, Cell Line, Lysosomes (PMID 34695510)
- 1,2-bis(2-aminophenoxy)ethane N,N,N',N'-tetraacetic acid acetoxymethyl ester inhibits the reaction [the compound affects regulation of mitochondrial membrane potential], in Skull, Osteoblasts (PMID 24144892)
- 1,2-bis(2-aminophenoxy)ethane N,N,N',N'-tetraacetic acid acetoxymethyl ester inhibits the reaction [[the compound Chloride results in increased abundance of the compound] which affects regulation of mitochondrial membrane potential], in Cerebral Cortex, Neurons, Cells, Cultured, Mitochondria (PMID 33617915)
- 3-methyladenine promotes the reaction [Paclitaxel promotes the reaction [the compound affects regulation of mitochondrial membrane potential]], in Cerebral Cortex, Neurons, Cells, Cultured (PMID 26582496)
- benzyloxycarbonyl-isoleucyl-glutamyl-threonyl-aspartic acid fluoromethyl ketone inhibits the reaction [the compound affects regulation of mitochondrial membrane potential], in PC12 Cells, Mitochondria (PMID 29891925)
- benzyloxycarbonyl-isoleucyl-glutamyl-threonyl-aspartic acid fluoromethyl ketone inhibits the reaction [the compound affects regulation of mitochondrial membrane potential], in Cerebral Cortex, Neurons, Cells, Cultured, Mitochondria (PMID 29891925)
- the compound affects regulation of mitochondrial membrane potential, in Cerebral Cortex, Neurons, Cells, Cultured (PMID 23741317, 26582496)
- the compound affects regulation of mitochondrial membrane potential, in Testis (PMID 25808797)
- the compound affects regulation of mitochondrial membrane potential, in Osteoblasts, Cells, Cultured (PMID 25643798)
- the compound affects regulation of mitochondrial membrane potential, in Skull, Osteoblasts (PMID 24144892)
- the compound affects regulation of mitochondrial membrane potential, in Kidney, Mitochondria (PMID 37342552)
- the compound affects regulation of mitochondrial membrane potential, in Kidney, Cell Line, Transformed, Mitochondria (PMID 39025289)
- the compound affects regulation of mitochondrial membrane potential, in PC12 Cells, Mitochondria (PMID 29891925)
- the compound affects regulation of mitochondrial membrane potential, in Cerebral Cortex, Neurons, Cells, Cultured, Mitochondria (PMID 29891925)
- the compound affects regulation of mitochondrial membrane potential, in Liver, Cell Line, Transformed, Mitochondria (PMID 39142430)
- [the compound Chloride results in increased abundance of the compound] which affects regulation of mitochondrial membrane potential, in Cerebral Cortex, Neurons, Cells, Cultured, Mitochondria (PMID 33617915)
- [the compound Chloride results in increased abundance of the compound] which affects regulation of mitochondrial membrane potential, in PC12 Cells, Mitochondria (PMID 34558789, 36527706)
- [the compound Chloride results in increased abundance of the compound] which affects regulation of mitochondrial membrane potential, in Fetus, Cerebral Cortex, Neurons, Cells, Cultured, Mitochondria (PMID 36527706)
- the compound promotes the reaction [Palmitic Acid affects regulation of mitochondrial membrane potential], in Liver, Cell Line, Transformed, Mitochondria (PMID 39142430)
- MIR34A mRNA affects the reaction [[the compound Chloride results in increased abundance of the compound] which affects regulation of mitochondrial membrane potential], in PC12 Cells, Mitochondria (PMID 34558789)
- MitoTEMPO inhibits the reaction [the compound affects regulation of mitochondrial membrane potential], in Kidney, Cell Line, Transformed, Mitochondria (PMID 39025289)
- Paclitaxel promotes the reaction [the compound affects regulation of mitochondrial membrane potential], in Cerebral Cortex, Neurons, Cells, Cultured (PMID 26582496)
- pinostrobin inhibits the reaction [the compound affects regulation of mitochondrial membrane potential], in Kidney, Mitochondria (PMID 37342552)
- zinc protoporphyrin inhibits the reaction [the compound affects regulation of mitochondrial membrane potential], in Kidney, Cell Line, Transformed, Mitochondria (PMID 39025289)
- [the compound Chloride results in increased abundance of the compound] which affects regulation of nucleus size, in Hepatocytes, Cytoplasm (PMID 38712533)
- [the compound Chloride results in increased abundance of the compound] which affects regulation of nucleus size, in Muscle, Skeletal (PMID 38712533)
- benzyloxycarbonyl-isoleucyl-glutamyl-threonyl-aspartic acid fluoromethyl ketone inhibits the reaction [the compound results in increased release of cytochrome c from mitochondria], in PC12 Cells, Mitochondria (PMID 29891925)
- benzyloxycarbonyl-isoleucyl-glutamyl-threonyl-aspartic acid fluoromethyl ketone inhibits the reaction [the compound results in increased release of cytochrome c from mitochondria], in Cerebral Cortex, Neurons, Cells, Cultured, Mitochondria (PMID 29891925)
- [the compound Chloride results in increased abundance of the compound] which results in increased release of cytochrome c from mitochondria, in Fetus, Skull, Osteoblasts, Cells, Cultured, Cytoplasm (PMID 33031904)
- the compound results in increased release of cytochrome c from mitochondria, in Skull, Osteoblasts (PMID 24144892)
- the compound results in increased release of cytochrome c from mitochondria, in PC12 Cells, Mitochondria (PMID 29891925)
- the compound results in increased release of cytochrome c from mitochondria, in Cerebral Cortex, Neurons, Cells, Cultured, Mitochondria (PMID 29891925)
- pifithrin inhibits the reaction [[the compound Chloride results in increased abundance of the compound] which results in increased release of cytochrome c from mitochondria], in Fetus, Skull, Osteoblasts, Cells, Cultured, Cytoplasm (PMID 33031904)
- W 7 inhibits the reaction [the compound results in increased release of cytochrome c from mitochondria], in Skull, Osteoblasts (PMID 24144892)
- the compound affects response to oxidative stress, in Liver, Cell Line, Tumor (PMID 23578882)

Compound: Cadmium (MeSH D002104)
